Reaction: CO2 (MNXM13) + 2-Polyprenyl-6-methoxyphenol (MNXM736938) = 3-Polyprenyl-4-hydroxy-5-methoxybenzoate (MNXM737011)
Mass and charge balanced.
Compounds:
- CO2 (MNXM13; chebi:16526), CO2, charge 0, SMILES O=C=O
- 2-Polyprenyl-6-methoxyphenol (MNXM736938; hmdb:HMDB0060355), C17H24O2, charge 0, SMILES COC1=CC=CC(C/C=C(\C)CCC=C(C)C)=C1O
- 3-Polyprenyl-4-hydroxy-5-methoxybenzoate (MNXM737011; hmdb:HMDB0060379), C18H24O4, charge 0, SMILES COC1=C(O)C(C/C=C(\C)CCC=C(C)C)=CC(C(=O)O)=C1

The same reaction in each source database:
- ModelSEED: H+ + 3-Polyprenyl-4-hydroxy-5-methoxybenzoate = CO2 + 2-Polyprenyl-6-methoxyphenol

Names: 3-polyprenyl-4-hydroxy-5-methoxybenzoate carboxy-lyase (2-polyprenyl-6-methoxyphenol-forming); 3-polyprenyl-4-hydroxy-5-methoxybenzoate carboxy-lyase; 3-polyprenyl-4-hydroxy-5-methoxybenzoate carboxy-lyase(2-polyprenyl-6-methoxyphenol-forming); R08772; rxn1026_m
EC numbers: 4.1.1.-
Source identifiers: ModelSEED rxn14114, ModelSEED rxn33541
MetaNetX MNXR151936
